A drug

## Properties
- Formula: (C15H25NO3)2. C4H6O6
- Exact mass: 684.3833
- Mol weight: 684.81

## Efficacy
- Antiarrhythmic, Antihypertensive, Vasodilator, beta1-Adrenergic receptor antagonist

## Diseases
- Hypertension
- Angina pectoris
- Myocardial infarction

## Targets
- ADRB1

## Pathways of the targets
- Neuroactive ligand-receptor interaction (hsa04080)
- Adrenergic signaling in cardiomyocytes (hsa04261)

## Metabolism
- Enzyme: CYP2D6

## Class
- Cardiovascular agent
- DG01466  Adrenergic receptor antagonist
- DG01464  beta-Adrenergic receptor antagonist (Beta blocker)
- DG01461  beta1-Adrenergic receptor antagonist
- DG01653  Antiarrhythmics
- DG01806  Class II antiarrhythmic agent
- DG03231  Antihypertensive
- Metabolizing enzyme substrate
- DG01644  CYP2D6 substrate

The drug described above: Metoprolol tartrate (JP19/USP)
KEGG drug D00601
Also called: Lopressor (TN)

## Products
- METOPROLOL (Baxter Healthcare Corporation), METOPROLOL (Cardinal Health 107), METOPROLOL (Fresenius Kabi USA), METOPROLOL (Fresenius Kabi USA), METOPROLOL (Medical Purchasing Solutions), METOPROLOL (Oneosource Specialty Pharma Limited), METOPROLOL TARTRATE (A-S Medication Solutions), METOPROLOL TARTRATE (A-S Medication Solutions), METOPROLOL TARTRATE (A-S Medication Solutions), METOPROLOL TARTRATE (A-S Medication Solutions), METOPROLOL TARTRATE (A-S Medication Solutions), METOPROLOL TARTRATE (A-S Medication Solutions), METOPROLOL TARTRATE (A-S Medication Solutions), METOPROLOL TARTRATE (A-S Medication Solutions), METOPROLOL TARTRATE (A-S Medication Solutions), METOPROLOL TARTRATE (A-S Medication Solutions), METOPROLOL TARTRATE (A-S Medication Solutions), METOPROLOL TARTRATE (A-S Medication Solutions), METOPROLOL TARTRATE (A-S Medication Solutions), METOPROLOL TARTRATE (A-S Medication Solutions), METOPROLOL TARTRATE (A-S Medication Solutions), METOPROLOL TARTRATE (A-S Medication Solutions), METOPROLOL TARTRATE (A-S Medication Solutions), METOPROLOL TARTRATE (A-S Medication Solutions), METOPROLOL TARTRATE (A-S Medication Solutions), METOPROLOL TARTRATE (A-S Medication Solutions), METOPROLOL TARTRATE (A-S Medication Solutions), METOPROLOL TARTRATE (A-S Medication Solutions), METOPROLOL TARTRATE (A-S Medication Solutions), METOPROLOL TARTRATE (A-S Medication Solutions), METOPROLOL TARTRATE (ASCLEMED USA), METOPROLOL TARTRATE (Advagen Pharma Limited), METOPROLOL TARTRATE (Advagen Pharma Limited), METOPROLOL TARTRATE (Advagen Pharma), METOPROLOL TARTRATE (Alembic Pharmaceuticals Limited), METOPROLOL TARTRATE (Alembic Pharmaceuticals), METOPROLOL TARTRATE (Almaject), METOPROLOL TARTRATE (American Health Packaging), METOPROLOL TARTRATE (Aphena Pharma Solutions - Tennessee), METOPROLOL TARTRATE (Aphena Pharma Solutions - Tennessee), METOPROLOL TARTRATE (Aphena Pharma Solutions - Tennessee), METOPROLOL TARTRATE (Aphena Pharma Solutions - Tennessee), METOPROLOL TARTRATE (Aphena Pharma Solutions - Tennessee), METOPROLOL TARTRATE (Aphena Pharma Solutions - Tennessee), METOPROLOL TARTRATE (Aphena Pharma Solutions - Tennessee), METOPROLOL TARTRATE (Aphena Pharma Solutions - Tennessee), METOPROLOL TARTRATE (Aphena Pharma Solutions - Tennessee), METOPROLOL TARTRATE (Aphena Pharma Solutions - Tennessee), METOPROLOL TARTRATE (Aphena Pharma Solutions - Tennessee), METOPROLOL TARTRATE (Asclemed USA), METOPROLOL TARTRATE (Aurobindo Pharma Limited), METOPROLOL TARTRATE (Aurobindo Pharma Limited), METOPROLOL TARTRATE (Bryant Ranch Prepack), METOPROLOL TARTRATE (Bryant Ranch Prepack), METOPROLOL TARTRATE (Bryant Ranch Prepack), METOPROLOL TARTRATE (Bryant Ranch Prepack), METOPROLOL TARTRATE (Bryant Ranch Prepack), METOPROLOL TARTRATE (Bryant Ranch Prepack), METOPROLOL TARTRATE (Bryant Ranch Prepack), METOPROLOL TARTRATE (Bryant Ranch Prepack), METOPROLOL TARTRATE (Bryant Ranch Prepack), METOPROLOL TARTRATE (Bryant Ranch Prepack), METOPROLOL TARTRATE (Bryant Ranch Prepack), METOPROLOL TARTRATE (Bryant Ranch Prepack), METOPROLOL TARTRATE (Bryant Ranch Prepack), METOPROLOL TARTRATE (Cardinal Health 107), METOPROLOL TARTRATE (Cardinal Health 107), METOPROLOL TARTRATE (Cardinal Health 107), METOPROLOL TARTRATE (Cardinal Health 107), METOPROLOL TARTRATE (Cardinal Health 107), METOPROLOL TARTRATE (Civica), METOPROLOL TARTRATE (Coupler LLC), METOPROLOL TARTRATE (Coupler LLC), METOPROLOL TARTRATE (Coupler LLC), METOPROLOL TARTRATE (Coupler LLC), METOPROLOL TARTRATE (Coupler LLC), METOPROLOL TARTRATE (Direct_Rx), METOPROLOL TARTRATE (Direct_Rx), METOPROLOL TARTRATE (Direct_Rx), METOPROLOL TARTRATE (Direct_Rx), METOPROLOL TARTRATE (Exelan Pharmaceuticals), METOPROLOL TARTRATE (FOSUN PHARMA USA), METOPROLOL TARTRATE (Gland Pharma Limited), METOPROLOL TARTRATE (Golden State Medical Supply), METOPROLOL TARTRATE (HF Acquisition Co LLC), METOPROLOL TARTRATE (HF Acquisition Co LLC), METOPROLOL TARTRATE (Hikma Pharmaceuticals USA), METOPROLOL TARTRATE (Hospira), METOPROLOL TARTRATE (Hospira), METOPROLOL TARTRATE (Legacy Pharmaceutical Packaging), METOPROLOL TARTRATE (Medical Purchasing Solutions), METOPROLOL TARTRATE (Medical Purchasing Solutions), METOPROLOL TARTRATE (Medical Purchasing Solutions), METOPROLOL TARTRATE (Medical Purchasing Solutions), METOPROLOL TARTRATE (Mylan Institutional), METOPROLOL TARTRATE (Mylan Pharmaceuticals), METOPROLOL TARTRATE (NCS HealthCare of KY), METOPROLOL TARTRATE (Northwind Health Company), METOPROLOL TARTRATE (Northwind Health Company), METOPROLOL TARTRATE (Northwind Health Company), METOPROLOL TARTRATE (Northwind Health Company), METOPROLOL TARTRATE (Northwind Health Company), METOPROLOL TARTRATE (Northwind Health Company), METOPROLOL TARTRATE (Northwind Health Company), METOPROLOL TARTRATE (NuCare Pharmaceuticals), METOPROLOL TARTRATE (NuCare Pharmaceuticals), METOPROLOL TARTRATE (NuCare Pharmaceuticals), METOPROLOL TARTRATE (NuCare Pharmaceuticals), METOPROLOL TARTRATE (NuCare Pharmaceuticals), METOPROLOL TARTRATE (NuCare Pharmaceuticals), METOPROLOL TARTRATE (NuCare Pharmaceuticals), METOPROLOL TARTRATE (NuCare Pharmaceuticals), METOPROLOL TARTRATE (NuCare Pharmaceuticals), METOPROLOL TARTRATE (NuCare Pharmaceuticals), METOPROLOL TARTRATE (NuCare Pharmaceuticals), METOPROLOL TARTRATE (NuCare Pharmaceuticals), METOPROLOL TARTRATE (PD-Rx Pharmaceuticals), METOPROLOL TARTRATE (PD-Rx Pharmaceuticals), METOPROLOL TARTRATE (PD-Rx Pharmaceuticals), METOPROLOL TARTRATE (PD-Rx Pharmaceuticals), METOPROLOL TARTRATE (PD-Rx Pharmaceuticals), METOPROLOL TARTRATE (PD-Rx Pharmaceuticals), METOPROLOL TARTRATE (PD-Rx Pharmaceuticals), METOPROLOL TARTRATE (PD-Rx Pharmaceuticals), METOPROLOL TARTRATE (Preferred Pharmaceuticals), METOPROLOL TARTRATE (Preferred Pharmaceuticals), METOPROLOL TARTRATE (Preferred Pharmaceuticals), METOPROLOL TARTRATE (Preferred Pharmaceuticals), METOPROLOL TARTRATE (Preferred Pharmaceuticals), METOPROLOL TARTRATE (Preferred Pharmaceuticals), METOPROLOL TARTRATE (ProPharma Distribution), METOPROLOL TARTRATE (Proficient Rx LP), METOPROLOL TARTRATE (Proficient Rx LP), METOPROLOL TARTRATE (Proficient Rx LP), METOPROLOL TARTRATE (Proficient Rx LP), METOPROLOL TARTRATE (Proficient Rx LP), METOPROLOL TARTRATE (Proficient Rx LP), METOPROLOL TARTRATE (Proficient Rx LP), METOPROLOL TARTRATE (Proficient Rx LP), METOPROLOL TARTRATE (Proficient Rx LP), METOPROLOL TARTRATE (QPharma), METOPROLOL TARTRATE (QPharma), METOPROLOL TARTRATE (QPharma), METOPROLOL TARTRATE (QPharma), METOPROLOL TARTRATE (REMEDYREPACK), METOPROLOL TARTRATE (REMEDYREPACK), METOPROLOL TARTRATE (REMEDYREPACK), METOPROLOL TARTRATE (REMEDYREPACK), METOPROLOL TARTRATE (REMEDYREPACK), METOPROLOL TARTRATE (REMEDYREPACK), METOPROLOL TARTRATE (REMEDYREPACK), METOPROLOL TARTRATE (REMEDYREPACK), METOPROLOL TARTRATE (REMEDYREPACK), METOPROLOL TARTRATE (REMEDYREPACK), METOPROLOL TARTRATE (REMEDYREPACK), METOPROLOL TARTRATE (REMEDYREPACK), METOPROLOL TARTRATE (RedPharm Drug), METOPROLOL TARTRATE (RedPharm Drug), METOPROLOL TARTRATE (Redpharm Drug), METOPROLOL TARTRATE (Redpharm Drug), METOPROLOL TARTRATE (Redpharm Drug), METOPROLOL TARTRATE (Rising Pharma Holdings), METOPROLOL TARTRATE (ST. MARY'S MEDICAL PARK PHARMACY), METOPROLOL TARTRATE (Safecor Health), METOPROLOL TARTRATE (Sagent Pharmaceuticals), METOPROLOL TARTRATE (St. Mary's Medical Park Pharmacy), METOPROLOL TARTRATE (St. Mary's Medical Park Pharmacy), METOPROLOL TARTRATE (St. Mary's Medical Park Pharmacy), METOPROLOL TARTRATE (TRUPHARMA LLC), METOPROLOL TARTRATE (TruPharma LLC)

## Classification
- Anatomical Therapeutic Chemical (ATC) classification > C CARDIOVASCULAR SYSTEM > C07 BETA BLOCKING AGENTS > C07A BETA BLOCKING AGENTS > C07AB Beta blocking agents, selective > C07AB02 Metoprolol
- USP drug classification > Cardiovascular Agents > Beta-adrenergic Blocking Agents > Beta-1 Selective > Metoprolol
- Therapeutic category of drugs in Japan > 2  Agents affecting individual organs > 21  Cardiovascular agents > 212  Antiarrhythmic agents > 2123  Beta blockers
- Therapeutic category of drugs in Japan > 2  Agents affecting individual organs > 21  Cardiovascular agents > 214  Antihypertensives > 2149  Others
- Drug groups > Cardiovascular agent > DG01466  Adrenergic receptor antagonist > DG01464  beta-Adrenergic receptor antagonist (Beta blocker) > DG01461  beta1-Adrenergic receptor antagonist > DG00313  Metoprolol
- Drug groups > Cardiovascular agent > DG01653  Antiarrhythmics > DG01806  Class II antiarrhythmic agent > DG00313  Metoprolol
- Drug groups > Cardiovascular agent > DG03231  Antihypertensive > DG00313  Metoprolol
- Drug groups > Metabolizing enzyme substrate > DG01644  CYP2D6 substrate > DG00313  Metoprolol
- Target-based classification of drugs > G Protein-coupled receptors > Rhodopsin family > Adrenaline > ADRB1
- Drugs listed in the Japanese Pharmacopoeia > Chemicals
- Drug metabolizing enzymes and transporters [br08309.html] > Drug metabolizing enzymes
- Pharmacogenomic biomarkers [br08341.html] > Polymorphisms and mutations affecting drug response

## Comment
- Propranolol derivative
- Therapeutic category: 2123 2149
- ATC code: C07AB02
- Chemical structure group: DG00313
- Product (DG00313): D00601<JP/US> D00635<US>
- Product (mixture): D10273<US>

## Cross-references
- CAS: 56392-17-7
- PubChem: 7847667
- ChEBI: 6906
- LigandBox: D00601
- J-GLOBAL: J523.393C
